Organism: Homo sapiens

Complexes listed under this subunit:
1. LTD4_byGGT1: [this subunit] x2 [CellPhoneDB, PDB, hu.MAP2; PDB:6xpb, PDB:4gg2, PDB:4z9o, PDB:5v4q, PDB:7la5, PDB:6xpc, PDB:4gdx, PDB:4zcg]

Subunit: GGT1